Type: synthetic organic

Targets:
1. component of inhibitor of nuclear factor kappa B kinase complex [CHUK] (inhibitor, inhibition; pKi 7.3; human; PMID 26930276)
2. mitogen-activated protein kinase kinase kinase kinase 2 [MAP4K2] (inhibitor, inhibition; pIC50 7.9; human; PMID 22815993)
3. spleen associated tyrosine kinase [SYK] (inhibitor, inhibition; pIC50 7.6; human; PMID 22815993)

Ligand: BAY 61-3606